Gentamicin C 2''-phosphate
KEGG compound C21240

[Properties]
* Formula: C19H38N5O10P(R1)(R2)

[Reactions]
* GTP + Gentamicin C <=> GDP + Gentamicin C 2''-phosphate (R11229, EC 2.7.1.190)

[Comment]
* Generic compound in reaction hierarchy

[Cross-references]
* PubChem: 315431335
